# transcription factor 4
Class: protein
Family: Basic helix-loop-helix (BHLH) TFs
Genes: human TCF4; mouse Tcf4; rat Tcf4

Ligands:
Endogenous: β-catenin [CTNNB1] (binding; human; Formation of the beta-catenin/TCF4 transcription complex; PMID 34488905)